tetratriacontanoyl-CoA (cpd48149) in ModelSEED biochemistry

formula C55H98N7O17P3S, charge -4, mass 1254.397; SMILES CCCCCCCCCCCCCCCCCCCCCCCCCCCCCCCCCC(=O)SCCNC(=O)CCNC(=O)[C@H](O)C(C)(C)COP(=O)([O-])OP(=O)([O-])OC[C@H]1O[C@@H](n2cnc3c(N)ncnc32)[C@H](O)[C@@H]1OP(=O)([O-])[O-]; InChIKey FGDUDLRWTNLBRV-GQISVJILSA-J

Synonyms: geddoyl-CoA

MetaCyc CPD-22015

Formed in:
- NADPH + H+ + trans-tetratriaconta-2-enoyl-CoA => NADP + tetratriacontanoyl-CoA (rxn58567)
Consumed in:
- H+ + Malonyl-CoA + tetratriacontanoyl-CoA <=> CoA + CO2 + 3-oxohexatriacontanoyl-CoA (rxn59759)